# cytochrome P450 (PA3331)

Organism: Pseudomonas aeruginosa PAO1
Location: Cytoplasmic Membrane
General function: carbon utilization, cellular catabolic process, response to stimulus, oxidation-reduction process
Specific function: oxidoreductase activity, acting on paired donors, with incorporation or reduction of molecular oxygen, heme binding, monooxygenase activity, iron ion binding

## Reactions
RH + a reduced [NADPH-hemoprotein reductase] + oxygen => ROH + an oxidized [NADPH-hemoprotein reductase] + H2O
RH + a reduced [NADPH-hemoprotein reductase] + oxygen => ROH + an oxidized [NADPH-hemoprotein reductase] + H 2O

## Gene Ontology
Function: oxidoreductase activity, acting on paired donors, with incorporation or reduction of molecular oxygen; heme binding; monooxygenase activity; iron ion binding
Process: carbon utilization; cellular catabolic process; response to stimulus; oxidation-reduction process